CILP (cartilage intermediate layer protein)
Homo sapiens, CollecTRI2

Regulator class: other regulator or complex
Content: signed links from curated resources and from text mining of abstracts (ExTRI2); counts in brackets are statements of an increase or a decrease

Repressed targets (2):
- ACTA2 (actin alpha 2, smooth muscle): GOA; PMID 29167509
- CCN2 (cellular communication network factor 2): GOA; PMID 29167509
